Pathway: glycogen biosynthesis
Organism: Prochlorococcus marinus subsp. pastoris (strain CCMP1986 / NIES-2087 / MED4)

Class: Glycan biosynthesis

Member: Glycogen synthase, gene glgA (PMM0609), UniProt Q7V275, EC 2.4.1.21
  [(1->4)-alpha-D-glucosyl](n) + ADP-alpha-D-glucose = [(1->4)-alpha-D-glucosyl](n+1) + ADP + H(+) [RHEA:18189]
  Evidence for the pathway: by sequence model
Member: 1,4-alpha-glucan branching enzyme GlgB, gene glgB (PMM0584), UniProt Q7V299, EC 2.4.1.18
  Transfers a segment of a (1->4)-alpha-D-glucan chain to a primary hydroxy group in a similar glucan chain.
  Evidence for the pathway: by sequence model
